UHMK1: pathway-derived functional interactions
Reactome functional interaction network. Organism: Homo sapiens.

- UHMK1 acts on [catalysis] CDKN1B.